Cholesterol
Drosophila melanogaster, Comparative Toxicogenomics Database, MeSH D002784

Effects on cell and tissue processes:
- [perfluorooctane sulfonic acid affects cholesterol metabolic process] which affects the abundance of Cholesterol (PMID 33774094)
- [perfluorooctane sulfonic acid affects cholesterol metabolic process] which results in increased abundance of Cholesterol, in Ovum (PMID 33774094)
